Transcription factor: RXRA (retinoid X receptor alpha)
Organism: Homo sapiens
Source: OmniPath curated transcription factor targets

Targets, with the resources that list them (418):
- GTSF1: ENCODE-distal
- TLR7: ENCODE-distal
- MEIOB: ENCODE-distal
- MYO1B: ENCODE-distal
- ZNF805: ENCODE-distal
- SAMSN1: ENCODE-distal
- PLD1: CollecTRI, DoRothEA, DoRothEA-A, ExTRI, GEREDB, HTRI, HTRIdb, IntAct, NTNU.Curated, TRRUST; PMID 17433303
- PGM2: ENCODE-distal
- IFI27: ENCODE-distal
- RXRA (retinoid X receptor alpha): CollecTRI, DoRothEA, HTRI, HTRIdb; PMID 11036068
- EFNA1: ENCODE-proximal
- DSCR4: ENCODE-distal
- CCL16: ENCODE-proximal
- DHRS2: ENCODE-proximal
- SBSN: ENCODE-distal
- NLE1: ENCODE-proximal
- APOA2: CollecTRI, ENCODE-proximal, ExTRI, GEREDB, NTNU.Curated; PMID 12959642
- GPR65: ENCODE-distal
- MTRNR2L1: ENCODE-proximal
- EEF1A1: ENCODE-proximal
- LAMA3: ENCODE-distal
- FBXO31: ENCODE-proximal
- ANKRD30BL: ENCODE-proximal
- EGLN3 (egl-9 family hypoxia inducible factor 3): ENCODE-distal
- USP20 (ubiquitin specific peptidase 20): ENCODE-distal
- F2: ENCODE-proximal
- FANCA: ENCODE-distal
- P2RY10: ENCODE-distal
- LTB4R2: ENCODE-distal
- IGFBP1: ENCODE-proximal
- HSD17B8: ENCODE-proximal
- TNS4: ENCODE-distal
- SLC2A5: ENCODE-distal
- BSCL2: ENCODE-distal
- GAGE2C: ENCODE-distal
- RHOXF2: ENCODE-distal
- ARHGAP27 (Rho GTPase activating protein 27): ENCODE-distal
- GFM2: ENCODE-distal
- SRRM1: ENCODE-distal
- CCL4 (C-C motif chemokine ligand 4): ENCODE-distal
- ZMYND8 (zinc finger MYND-type containing 8): DoRothEA, ENCODE-proximal, ReMap
- SMAP2: ENCODE-distal
- PRRC1: ENCODE-distal
- CCNK: ENCODE-distal
- GAGE12F: ENCODE-distal
- ACE: ENCODE-distal
- KRT75 (keratin 75): ENCODE-distal
- KRT6A: ENCODE-distal
- PRM1 (protamine 1): ENCODE-proximal
- ICAM4: ENCODE-distal
- FGD2: ENCODE-distal
- NFKBIA (NFKB inhibitor alpha): DoRothEA, ENCODE-proximal, ReMap
- NPNT: ENCODE-distal
- GTPBP2: ENCODE-distal
- IL2RG: CollecTRI, DoRothEA, TRRUST; PMID 12149223
- APOC1: ENCODE-proximal
- CYP7A1: CollecTRI, DoRothEA, DoRothEA-A, ExTRI, GEREDB, HTRI, HTRIdb, KEGG, NTNU.Curated, TRRUST; PMID 16049268, 19106115, 20338915
- CTSA: ENCODE-proximal
- CXADR: ENCODE-distal
- SLC7A5P2: ENCODE-proximal
- ZBTB35: ENCODE-distal
- ITGB4: ENCODE-distal
- LMO2: ENCODE-distal
- C16orf54: ENCODE-distal
- SLC4A1: ENCODE-distal
- SERPINB3: ENCODE-distal
- HCST: ENCODE-distal
- HDAC1 (histone deacetylase 1): ENCODE-distal
- NOL7: CollecTRI, DoRothEA, DoRothEA-A, HTRI, HTRIdb, JASPAR, TRRUST; PMID 20206243
- GAGE2D (G antigen 2D): ENCODE-distal
- TP63: ENCODE-distal
- CLDN1: ENCODE-distal
- MBL2: ENCODE-proximal
- PPFIA3: ENCODE-proximal
- SLC39A7: ENCODE-proximal
- WDR74 (WD repeat domain 74): ENCODE-proximal
- POR: DoRothEA, ENCODE-proximal, ReMap
- DCAF11: ENCODE-proximal
- C19orf73: ENCODE-proximal
- NACC1: ENCODE-distal
- BCL2L1: ENCODE-proximal
- LGALS7B: ENCODE-distal
- LEPR: ENCODE-distal
- DUSP22: DoRothEA, ENCODE-proximal, ReMap
- KIAA0930 (KIAA0930): ENCODE-distal
- CMBL: ENCODE-distal
- IRAG2: ENCODE-distal
- HPN (hepsin): ENCODE-distal
- H2AC6: ENCODE-distal
- SERPINE1: CollecTRI, DoRothEA, ENCODE-proximal, ExTRI, GEREDB, NTNU.Curated, ReMap; PMID 20969520
- ZC3H7A: ENCODE-distal
- LAT: ENCODE-distal
- BRCA1: ENCODE-distal
- MT1G: ENCODE-distal
- TNFRSF17: ENCODE-distal
- RUNX3: ENCODE-distal
- BUB1: ENCODE-distal
- NR0B2: CollecTRI, ENCODE-proximal, ExTRI, GEREDB, NTNU.Curated; PMID 15202934, 19111018, 23546875
- KRT13: ENCODE-distal
- ARFRP1: ENCODE-proximal
- PGK1: ENCODE-distal
- SP140 (SP140 nuclear body protein): ENCODE-distal
- SP5 (Sp5 transcription factor): ENCODE-proximal
- AGT (angiotensinogen): ENCODE-proximal
- PIM1: DoRothEA, ENCODE-distal, ReMap
- DNAH14 (dynein axonemal heavy chain 14): ENCODE-distal
- H2BC5: ENCODE-distal
- ARL4A: ENCODE-distal
- HCFC1: ENCODE-distal
- STAR: ENCODE-distal
- SERPINB2: ENCODE-distal
- NBPF1: ENCODE-proximal
- GATA1: ENCODE-distal
- SFRP1: ENCODE-distal
- NDC1: ENCODE-distal
- H1-6: ENCODE-distal
- KRT14: ENCODE-distal
- LBX2: ENCODE-proximal
- HBA1: ENCODE-distal
- FMNL1: ENCODE-distal
- TP53AIP1: ENCODE-distal
- LAD1: ENCODE-distal
- GPR55: ENCODE-distal
- ST6GALNAC1 (ST6 N-acetylgalactosaminide alpha-2,6-sialyltransferase 1): ENCODE-distal
- APOL4: ENCODE-distal
- PPP2R5C: ENCODE-distal
- CSF2: ENCODE-distal
- ACSM3: ENCODE-distal
- MIDN: DoRothEA, ENCODE-proximal, ReMap
- MAGEA12: ENCODE-distal
- HBZ: ENCODE-distal
- APOC3: CollecTRI, ENCODE-proximal, TFactS; PMID 9691099
- IPO5: ENCODE-distal
- PSME1 (proteasome activator subunit 1): ENCODE-distal
- LSR: ENCODE-distal
- LCP1: ENCODE-distal
- UBASH3A (ubiquitin associated and SH3 domain containing A): ENCODE-distal
- SLC13A3: DoRothEA, ENCODE-distal, ReMap
- SDR42E1: ENCODE-distal
- PLEKHG3 (pleckstrin homology and RhoGEF domain containing G3): ENCODE-distal
- NEK6: DoRothEA, ENCODE-distal, ReMap
- GPR132: ENCODE-distal
- CYP1A1: CollecTRI, DoRothEA, HTRI, HTRIdb, JASPAR; PMID 15521013
- MYEOV: ENCODE-distal
- PRPF40A: ENCODE-distal
- TAF9 (TATA-box binding protein associated factor 9): ENCODE-distal
- THBS1: ENCODE-distal
- KDM5B: ENCODE-distal
- ADTRP: ENCODE-distal
- STX5: ENCODE-proximal
- KRT15: ENCODE-distal
- GPR183: ENCODE-distal
- RHOXF2B: ENCODE-distal
- CLNK: ENCODE-distal
- CCL3: ENCODE-distal
- SERPINB7: ENCODE-distal
- RPL13A (ribosomal protein L13a): ENCODE-distal
- LNPK: ENCODE-distal
- H2BC18: ENCODE-distal
- PLEK: ENCODE-distal
- EGR2: ENCODE-distal
- NFE2: ENCODE-distal
- H2AC8: ENCODE-distal
- EVL: ENCODE-distal
- ASH2L: ENCODE-distal
- RHD: ENCODE-distal
- PLCG2: ENCODE-distal
- SLC35B2: ENCODE-proximal
- ITGAL: ENCODE-distal
- UNC45B: ENCODE-proximal
- IL21R (interleukin 21 receptor): ENCODE-distal
- MTRNR2L2: ENCODE-proximal
- FABP1: CollecTRI, ENCODE-proximal, ExTRI, NTNU.Curated; PMID 16950764
- WDTC1: ENCODE-distal
- HNRNPR: ENCODE-distal
- ARSB: DoRothEA, ENCODE-proximal, ReMap
- CPT1B: CollecTRI, DoRothEA, KEGG, SIGNOR, TRRUST; PMID 15356291
- UBR4: ENCODE-distal
- SERPINA1: ENCODE-distal
- CEACAM6: ENCODE-distal
- MAP1LC3B: ENCODE-proximal
- PTPRS: ENCODE-distal
- AIG1: ENCODE-distal
- CNFN (cornifelin): ENCODE-distal
- GPR18: ENCODE-distal
- TMEM37: ENCODE-proximal
- SLC35D4: DoRothEA, ENCODE-distal, ReMap
- SKP1: ENCODE-distal
- PALLD: DoRothEA, ENCODE-distal, ReMap
- CD19: ENCODE-distal
- SMAGP: ENCODE-distal
- ST3GAL1: DoRothEA, ENCODE-distal, ReMap
- ALDH1A2: DoRothEA, ENCODE-distal, ReMap
- RCL1: ENCODE-distal
- CSAG1: ENCODE-distal
- NSD2: ENCODE-distal
- MTRNR2L8: ENCODE-proximal
- PKP1: ENCODE-distal
- ATP2A2: KEGG-MEDICUS
- PPIP5K2: ENCODE-distal
- CEACAM21: ENCODE-distal
- GSC: ENCODE-distal
- NOTUM: ENCODE-distal
- ST6GALNAC2: ENCODE-distal
- SGK2: ENCODE-proximal
- CEACAM5: ENCODE-distal
- GAGE1: ENCODE-distal
- CTXN1: ENCODE-distal
- IL1B: ENCODE-distal
- KRTDAP: ENCODE-distal
- DHFR: ENCODE-proximal
- C3: ENCODE-proximal
- FAHD2B: ENCODE-distal
- HAMP: ENCODE-distal
- MLPH: ENCODE-distal
- DSCR8: ENCODE-distal
- PRODH2: ENCODE-distal
- APOA4: CollecTRI, DoRothEA, HTRI, HTRIdb; PMID 19433068
- SLC16A14 (solute carrier family 16 member 14): ENCODE-distal
- CRYBG1: ENCODE-distal
- LRPPRC: ENCODE-distal
- ABCA1: CollecTRI, DoRothEA, TRRUST; PMID 14764426
- DYNC1H1: ENCODE-distal
- DENND1C: ENCODE-distal
- NOTCH3: ENCODE-distal
- FBXW7: ENCODE-distal
- FABP2: CollecTRI, DoRothEA, HTRI, HTRIdb; PMID 17396233
- G6PC1: ENCODE-proximal
- AJUBA: ENCODE-proximal
- AMBP: ENCODE-proximal
- SERPINB5: ENCODE-distal
- FAXDC2: ENCODE-distal
- TKTL1: ENCODE-distal
- PERP: ENCODE-distal
- KRT6C: ENCODE-distal
- NCOA3: ENCODE-distal
- HSD17B2: CollecTRI, DoRothEA, DoRothEA-A, HTRI, HTRIdb, TRRUST; PMID 17538076, 18270252
- RARB: DoRothEA, ENCODE-proximal, IntAct, ReMap
- CPNE5: ENCODE-distal
- CD74: DoRothEA, ENCODE-proximal, ReMap
- ST8SIA2: ENCODE-distal
- AURKB: ENCODE-distal
- RASAL3: ENCODE-distal
- TSPO: ENCODE-distal
- ATP6V0D1: ENCODE-distal
- RUBCNL: ENCODE-distal
- ORMDL3: ENCODE-proximal
- CYP1B1: ENCODE-distal
- RIF1: ENCODE-distal
- IL36G: ENCODE-distal
- KRT1: ENCODE-distal
- BCAS1: ENCODE-distal
- NUCLEOLIN: ENCODE-distal
- ITGB1BP1: ENCODE-distal
- CASP14: ENCODE-distal
- CALML3: ENCODE-distal
- SERPINB13: ENCODE-distal
- TLR10: CollecTRI, DoRothEA, TRRUST; PMID 24373795
- SEMA3E: ENCODE-distal
- ABCC3 (ATP binding cassette subfamily C member 3): CollecTRI, DoRothEA, ReMap, TRRUST; PMID 17272513
- XG: ENCODE-distal
- AHCY: DoRothEA, ENCODE-proximal, ReMap
- STRIP2: ENCODE-distal
- PRM3: ENCODE-proximal
- SLC45A2: ENCODE-distal
- CDK15: ENCODE-distal
- BCL2L2: ENCODE-proximal
- ZNF460: ENCODE-distal
- ICAM2: ENCODE-distal
- ZNF175: ENCODE-distal
- EPB41L2: ENCODE-distal
- A2ML1: ENCODE-distal
- FERMT1: ENCODE-distal
- ZCCHC7: ENCODE-distal
- ID1: ENCODE-proximal
- CALML5: ENCODE-distal
- GRHL3: ENCODE-distal
- FANK1 (fibronectin type III and ankyrin repeat domains 1): ENCODE-proximal
- CXCR5: CollecTRI, DoRothEA, DoRothEA-A, HTRI, HTRIdb, TRRUST; PMID 14993281
- RASGRP3: ENCODE-distal
- TLCD3B (TLC domain containing 3B): ENCODE-distal
- DLK2: ENCODE-distal
- CDC42BPG: ENCODE-proximal
- GAGE4: ENCODE-distal
- THBD: CollecTRI, DoRothEA, TRRUST; PMID 11036068
- KRT31: ENCODE-distal
- GMPS: ENCODE-distal
- DMKN: ENCODE-distal
- CAPG: ENCODE-distal
- UBAC1 (UBA domain containing 1): ENCODE-distal
- IL2RB: CollecTRI, DoRothEA, TRRUST; PMID 12149223
- CCL20: ENCODE-proximal
- H2BC6: ENCODE-distal
- LPCAT3: ENCODE-proximal
- FUT8: ENCODE-distal
- NUDT3 (nudix hydrolase 3): ENCODE-distal
- IL1A: ENCODE-distal
- HNF1A: CollecTRI, DoRothEA, DoRothEA-A, HTRI, HTRIdb, NTNU.Curated, TRRUST; PMID 11027556
- H3C3: ENCODE-distal
- MSH5: ENCODE-proximal
- RIPOR3: ENCODE-distal
- ZNF365: ENCODE-distal
- CRTAM: ENCODE-distal
- FOXA1: ENCODE-proximal
- APP: CollecTRI, ENCODE-distal, GEREDB; PMID 19659691
- TESPA1: ENCODE-distal
- MAGEA2B: ENCODE-distal
- OSBPL10: ENCODE-distal
- IRF2: ENCODE-distal
- PROM2: ENCODE-distal
- APOB (apolipoprotein B): ENCODE-proximal
- CD79A (CD79a molecule): ENCODE-distal
- CTCFL: ENCODE-distal
- MAGEA3: ENCODE-distal
- ADAMTS3: ENCODE-distal
- SLC45A4 (solute carrier family 45 member 4): ENCODE-proximal
- NEURL2: ENCODE-proximal
- TP53INP2: DoRothEA, ENCODE-proximal, HOCOMOCO, ReMap
- MAGEB1: ENCODE-distal
- CORO1A: ENCODE-distal
- ACTB: DoRothEA, ENCODE-proximal, ReMap
- CYP3A4: CollecTRI, DoRothEA, DoRothEA-A, HTRI, HTRIdb, TRRUST; PMID 16608838, 18400206, 19712670
- MYL2: ENCODE-distal
- CTAG2: ENCODE-distal
- ZNF587: ENCODE-distal
- H2BC21: ENCODE-distal
- SEC16A: ENCODE-distal
- PLAT (plasminogen activator, tissue type): CollecTRI, DoRothEA, HTRI, HTRIdb, TFactS; PMID 19538480
- CDS2 (CDP-diacylglycerol synthase 2): DoRothEA, ENCODE-distal, ReMap
- RECQL5: ENCODE-distal
- PCK1: CollecTRI, ENCODE-proximal, NTNU.Curated; PMID 21450790
- FXYD3: ENCODE-distal
- VWDE: ENCODE-distal
- OSGIN1: ENCODE-proximal
- APOA1: CollecTRI, ENCODE-proximal, GEREDB; PMID 1321332, 9392425
- CLIC1: ENCODE-proximal
- PRKCB: ENCODE-distal
- GNRH2: CollecTRI, DoRothEA, TRRUST; PMID 17451432
- ZGPAT (zinc finger CCCH-type and G-patch domain containing): ENCODE-proximal
- EIF3B: ENCODE-distal
- PDIK1L: ENCODE-distal
- H1-3: ENCODE-distal
- GPRC5A: CollecTRI, DoRothEA, HTRI, HTRIdb; PMID 19279407
- PMF1: ENCODE-proximal
- TNS1: DoRothEA, ENCODE-distal, ReMap
- ABCB11: CollecTRI, DoRothEA, DoRothEA-A, ExTRI, HTRI, HTRIdb, NTNU.Curated, TRRUST; PMID 11387316, 23546875
- SERPINC1 (serpin family C member 1): CollecTRI, DoRothEA, GEREDB, TRRUST; PMID 8761481, 8910619
- CELF2: ENCODE-distal
- ICAM5: ENCODE-distal
- CDK3: ENCODE-proximal
- EHF: DoRothEA, ENCODE-distal, ReMap
- P2RY2: ENCODE-distal
- MUCL1: ENCODE-distal
- IL20RB: ENCODE-distal
- FDFT1 (farnesyl-diphosphate farnesyltransferase 1): ENCODE-distal
- SBK1: ENCODE-distal
- DEGS2: ENCODE-distal
- HEPH: ENCODE-distal
- PRM2: ENCODE-proximal
- ZNF767P: ENCODE-proximal
- RTBDN: ENCODE-distal
- PRNP: ENCODE-distal
- NR2F6: ARACNe-GTEx, DoRothEA, ENCODE-proximal, ReMap
- KRT19: ENCODE-distal
- STAT5B: ENCODE-distal
- ETFB: ENCODE-distal, ENCODE-proximal
- FCER2: ENCODE-distal
- NSMAF: ENCODE-distal
- FUT3: ENCODE-distal
- ACTG1: ENCODE-proximal
- PCK2: ENCODE-proximal
- CGB3: CollecTRI, DoRothEA, GEREDB, TRRUST; PMID 11564716
- HNF4A: CollecTRI, DoRothEA, ENCODE-proximal, ExTRI, GEREDB, NTNU.Curated, TRRUST; PMID 10744771, 11027556
- HSH2D: ENCODE-distal
- CEACAM1: ENCODE-distal
- BIRC6: ENCODE-distal
- CD68: ENCODE-proximal
- STAT5A: ENCODE-distal
- CD70: ENCODE-distal
- TRIM48: ENCODE-proximal
- ITGAX: ENCODE-distal
- TSPOAP1: ENCODE-proximal
- SNX16: ENCODE-proximal
- TOMM40L: ENCODE-proximal
- H1-1: ENCODE-distal
- TEX15: ENCODE-distal
- LIN7B: DoRothEA, ENCODE-proximal, ReMap
- VAT1L: ENCODE-distal
- FXYD1: ENCODE-distal
- SPN: ENCODE-distal
- FASN: ENCODE-proximal
- CD7: ENCODE-distal
- H4C9: ENCODE-distal
- NECTIN4: ENCODE-distal
- LUZP4: ENCODE-distal
- KRT5: ENCODE-distal
- PRR15L: ENCODE-distal
- MSH3: ENCODE-proximal
- GSDMA: ENCODE-distal
- SRCAP: ENCODE-distal
- RXRB: ENCODE-proximal
- MAGEA6: ENCODE-distal
- HOXB9: ENCODE-distal
- MAGEB2: ENCODE-distal
- PAGE1: ENCODE-distal
- IL2RA: CollecTRI, DoRothEA, TRRUST; PMID 12149223
- GOLPH3L: ENCODE-distal
- DNAJC6: ENCODE-distal
- DARS1: ENCODE-distal
- CD59: ENCODE-distal
- NR1D1: ENCODE-proximal
- NUP214: ENCODE-distal
- CARS1: ENCODE-distal
- MYH6: KEGG-MEDICUS
- C12orf57: ENCODE-proximal
- TGM1 (transglutaminase 1): ENCODE-distal
- FZD2: ENCODE-distal
- CLTC: ENCODE-distal
